Poolman2009_GS_Metabolism_Arabidopsis (BioModels MODEL3618435756) (part 2 of 5)

Publication: PMID 19755544

This is the full scale model of the Arabidopsis metabolic network described in the article:
A Genome-scale Metabolic Model of Arabidopsis thaliana and Some of its Properties.
Poolman MG, Miguet L, Sweetlove LJ and Fell DA. Plant Physiol. 2009 Sep 15. [Epub ahead of print] PMID: 19755544 , doi: 10.1104/pp.109.141267
Abstract:
We describe the construction and analysis of a genome-scale metabolic model of Arabidopsis thaliana primarily derived from the annotations in the Aracyc database. We used techniques based on Linear Programming to demonstrate that: 1) the model is capable of producing biomass components (amino-acids, nucleotides, lipid, starch and cellulose) in the proportion observed experimentally in a heterotrophic suspension culture ; 2) That, approximately, only 15 % of the available reactions are needed for this purpose and that the size of this network is comparable to estimates of minimal network size for other organisms ; 3) That reactions may be grouped according to the changes in flux resulting from a hypothetical stimulus (in this case demand for ATP), and that this allows the identification of potential metabolic modules ; 4) That total ATP demand for growth and maintenance can be inferred, and that this is consistent with previous estimates in prokaryotes and yeast.

- INDOLE-CARBOXY-HYDRO-THIAZOLE: symbol met_935
- INDOLEYL-CPD: symbol met_936
- INDOLE_ACETALDEHYDE
- INDOLE_ACETATE_AUXIN
- INDOLE_PYRUVATE
- INOSINE
- INOSITOL-1,4-BISPHOSPHATE: symbol met_941
- INOSITOL-1-3-4-TRIPHOSPHATE: symbol met_942
- INOSITOL-1456-TETRAKISPHOSPHATE: symbol met_943
- ISOBUTYRYL-COA: symbol met_944
- ISOCHORISMATE
- ISOVALERYL-COA: symbol met_946
- IsoCitrate
- KDO
- KDO-8P: symbol met_949
- KDO-LIPID-IVA: symbol met_950
- KDO2-LIPID-IVA: symbol met_951
- L-4-HYDROXY-PROLINE: symbol met_952
- L-ALPHA-ALANINE: symbol met_953
- L-ARABINOSE: symbol met_954
- L-ARGININO-SUCCINATE: symbol met_955
- L-ASPARTATE: symbol met_956
- L-ASPARTATE-SEMIALDEHYDE: symbol met_957
- L-BETA-ASPARTYL-P: symbol met_958
- L-CARNITINYL-COA: symbol met_959
- L-CITRULLINE: symbol met_960
- L-CYSTATHIONINE: symbol met_961
- L-DEHYDRO-ASCORBATE: symbol met_962
- L-ERYTHRO-4-HYDROXY-GLUTAMATE: symbol met_963
- L-FUCOSE: symbol met_964
- L-GALACTOSE: symbol met_965
- L-GAMMA-GLUTAMYLCYSTEINE: symbol met_966
- L-GLUTAMATE-5-P: symbol met_967
- L-GLUTAMATE_GAMMA-SEMIALDEHYDE: symbol met_968
- L-HISTIDINOL-P: symbol met_969
- L-LACTATE: symbol met_970
- L-METHIONINE_SULFOXIDE: symbol met_971
- L-ORNITHINE: symbol met_972
- L-PANTOATE: symbol met_973
- LACTALD
- LACTOSE
- LANOSTEROL
- LEU
- LEUCOPELARGONIDIN-CMPD: symbol met_978
- LINOLEIC_ACID
- LINOLENIC_ACID
- LIPID-IV-A: symbol met_981
- LIPOAMIDE
- LIPOIC-ACID: symbol met_983
- LL-DIAMINOPIMELATE: symbol met_984
- LYS
- MAL
- MALONATE-S-ALD: symbol met_987
- MALONYL-COA: symbol met_988
- MALTOHEXAOSE
- MALTOSE
- MALTOTETRAOSE
- MALTOTRIOSE
- MANDELONITRILE
- MANNITOL
- MANNOSE
- MANNOSE-1P: symbol met_996
- MANNOSE-6P: symbol met_997
- MELIBIOSE
- MESO-DIAMINOPIMELATE: symbol met_999
- MET
- METHACRYLYL-COA: symbol met_1001
- METHYL-GLYOXAL: symbol met_1002
- METHYLENE-THF: symbol met_1003
- MEVALONATE
- MG-PROTOPORPHYRIN: symbol met_1005
- MG-PROTOPORPHYRIN-MONOMETHYL-ESTER: symbol met_1006
- MI-HEXAKISPHOSPHATE: symbol met_1007
- MI-PENTAKISPHOSPHATE: symbol met_1008
- MONO-VINYL-PROTOCHLOROPHYLLIDE-A: symbol met_1009
- MPBQ
- MYO-INOSITOL: symbol met_1011
- Mal
- N-(5-PHOSPHORIBOSYL)-ANTHRANILATE: symbol met_1013
- N-ACETYL-D-GLUCOSAMINE-1-P: symbol met_1014
- N-ACETYL-D-GLUCOSAMINE-6-P: symbol met_1015
- N-ACETYL-GLUTAMYL-P: symbol met_1016
- N-ALPHA-ACETYLORNITHINE: symbol met_1017
- N-HYDROXYL-TRYPTAMINE: symbol met_1018
- N1-ACETYLSPERMINE: symbol met_1019
- N2-SUCCINYLGLUTAMATE: symbol met_1020
- N4-N-ACETYL-BETA-D-GLUCOSAMINYL-12: symbol met_1021
- N4-N-ACETYL-BETA-D-GLUCOSAMINYL-F: symbol met_1022
- N4-N-ACETYL-BETA-D-GLUCOSAMINYL-X: symbol met_1023
- NAD
- NADH
- NADH_mit
- NADP
- NADPH
- NAD_mit
- NARINGENIN-CMPD: symbol met_1030
- NIACINAMIDE
- NIACINE
- NICOTINAMIDE_NUCLEOTIDE
- NICOTINAMIDE_RIBOSE
- NICOTINATE_NUCLEOTIDE
- NICOTINE
- NITRATE
- NITRIC-OXIDE: symbol met_1038
- NITRITE
- NN-DIACETYLCHITOBIOSYLDIPHOSPHODOLICHO: symbol met_1040
- NN-DIMETHYLANILINE: symbol met_1041
- NN-DIMETHYLANILINE-N-OXIDE: symbol met_1042
- NOREPINEPHRINE
- O-PHOSPHO-L-HOMOSERINE: symbol met_1044
- O-SINAPOYLCHOLINE: symbol met_1045
- O-SUCCINYL-L-HOMOSERINE: symbol met_1046
- O-SUCCINYLBENZOATE: symbol met_1047
- O-SUCCINYLBENZOYL-COA: symbol met_1048
- O-UREIDOHOMOSERINE: symbol met_1049
- OBTUSIFOLIOL
- OCTADEC-9-ENE-118-DIOIC-ACID: symbol met_1051
- OCTANOYL-COA: symbol met_1052
- OCTAPRENYL-DIPHOSPHATE: symbol met_1053
- OH-MYRISTOYL: symbol met_1054
- OH-PYR: symbol met_1055
- OLEATE-CPD: symbol met_1056
- OLIGOSACCHARIDE-DIPHOSPHODOLICHOL: symbol met_1057
- OROTATE
- OROTIDINE-5-PHOSPHATE: symbol met_1059
- OX-COENZYME-F420: symbol met_1060
- OX-FERREDOXIN: symbol met_1061
- OX-THIOREDOXIN-MONOMER: symbol met_1062
- OXALACETIC_ACID
- OXIDIZED-GLUTATHIONE: symbol met_1064
- OXOCINNAMOYL-COA: symbol met_1065
- OXYGEN-MOLECULE: symbol met_1066
- OxalAc
- Oxidized-ferredoxins: symbol met_1068
- P-AMINO-BENZOATE: symbol met_1069
- P-HYDROXY-PHENYLPYRUVATE: symbol met_1070
- P-RIBOSYL-4-SUCCCARB-AMINOIMIDAZOLE: symbol met_1071
- PALMITALDEHYDE
- PALMITATE
- PALMITYL-COA: symbol met_1074
- PANTETHEINE-P: symbol met_1075
- PANTOTHENATE
- PAP
- PAPS
- PELARGONIDIN-3-GLUCOSIDE-CMPD: symbol met_1079
- PELARGONIDIN-CMPD: symbol met_1080
- PHE
- PHENYL-PYRUVATE: symbol met_1082
- PHENYLACETALDOXIME
- PHENYLACETOTHIOHYDROXIMATE
- PHOSPHO-ENOL-PYRUVATE: symbol met_1085
- PHOSPHORIBOSYL-AMP: symbol met_1086
- PHOSPHORIBOSYL-ATP: symbol met_1087
- PHOSPHORIBOSYL-CARBOXY-AMINOIMIDAZOLE: symbol met_1088
- PHOSPHORIBOSYL-FORMAMIDO-CARBOXAMIDE: symbol met_1089
- PHOSPHORIBOSYL-FORMIMINO-AICAR-P: symbol met_1090
- PHOSPHORIBULOSYL-FORMIMINO-AICAR-P: symbol met_1091
- PHOSPHORYL-CHOLINE: symbol met_1092
- PHOSPHORYL-ETHANOLAMINE: symbol met_1093
- PHYTOENE
- PHYTOL
- PHYTOSPINGOSINE
- PHYTYL-PYROPHOSPHATE: symbol met_1097
- PLASTOQUINONE-9: symbol met_1098
- PORPHOBILINOGEN
- PPI
- PRENAL
- PREPHENATE
- PRO
- PROPIONATE
- PROPIONYL-COA: symbol met_1105
- PROTOHEME
- PROTON: fixed
- PROTOPORPHYRINOGEN
- PROTOPORPHYRIN_IX
- PRPP
- PSEUDOURIDINE-5-P: symbol met_1111
- PURINE
- PUTRESCINE
- PYRIDOXAL
- PYRIDOXAL_PHOSPHATE
- PYRIDOXAMINE
- PYRIDOXAMINE-5P: symbol met_1117
- PYRIDOXINE
- PYRIDOXINE-5P: symbol met_1119
- PYRROLINE-HYDROXY-CARBOXYLATE: symbol met_1120
- PYRUVATE
- Pi
- Protein-L-Methionine-S-Oxides: symbol met_1123
- Protein-L-methionine: symbol met_1124
- Proton_mit
- Q
- QH2
- QUINATE
- QUINOLINATE
- R-4-PHOSPHOPANTOTHENOYL-L-CYSTEINE: symbol met_1130
- RED-COENZYME-F420: symbol met_1131
- RIBOFLAVIN
- RIBOSE
- RIBOSE-1-ARSENATE: symbol met_1134
- RIBOSE-1P: symbol met_1135
- RIBOSE-5P: symbol met_1136
- RIBULOSE-5P: symbol met_1137
- Reduced-cofactors: symbol met_1138
- Reduced-ferredoxins: symbol met_1139
- S-24-DINITROPHENYLGLUTATHIONE: symbol met_1140
- S-3-HYDROXYBUTANOYL-COA: symbol met_1141
- S-ADENOSYL-4-METHYLTHIO-2-OXOBUTANOATE: symbol met_1142
- S-ADENOSYLMETHIONINAMINE: symbol met_1143
- S-ADENOSYLMETHIONINE: symbol met_1144
- S-COCLAURINE: symbol met_1145
- S-HYDROXYMETHYLGLUTATHIONE: symbol met_1146
- S-LACTOYL-GLUTATHIONE: symbol met_1147
- S-N-METHYLCOCLAURINE: symbol met_1148
- S-PRENYL-L-CYSTEINE: symbol met_1149
- S2O3
- SACCHAROPINE
- SALICYLOYL-COA: symbol met_1152
- SARCOSINE
- SECOLOGANIN-CPD: symbol met_1154
- SER
- SHIKIMATE
- SHIKIMATE-5P: symbol met_1157
- SINAPALDEHYDE
- SINAPATE
- SINAPOYL-COA: symbol met_1160
- SINAPOYL-S-MALATE: symbol met_1161
- SINAPYL-ALCOHOL: symbol met_1162
- SIROHEME
- SIROHYDROCHLORIN
- SO3
- SOLANESYL-PYROPHOSPHATE: symbol met_1166
- SOLANYL-PYROPHOSPHATE: symbol met_1167
- SPERMIDINE
- SPERMINE
- SQUALENE
- STEAROYL-COA: symbol met_1171
- STRICTOSIDINE
- SUC
- SUC-COA: symbol met_1174
- SUCC-S-ALD: symbol met_1175
- SUCCINATE-SEMIALDEHYDE-THIAMINE-PPI: symbol met_1176
- SUCCINYL-OH-CYCLOHEXADIENE-COOH: symbol met_1177
- SUCROSE
- SUCROSE-6P: symbol met_1179
- SULFATE
- SUPER-OXIDE: symbol met_1181
- Suc
- SucCoA
- T-POLY-C-DECAPRENYL-DIPHOSPHATE: symbol met_1184
- T-POLY-C-UNDECAPRENYL-DIPHOSPHATE: symbol met_1185
- TDP
- TDP-FUC4NAC: symbol met_1187
- THF
- THIAMINE
- THIAMINE-P: symbol met_1190
- THIAMINE-PYROPHOSPHATE: symbol met_1191
- THIAZOL-YL-INDOLE: symbol met_1192
- THR
- THYMIDINE
- THYMINE
- THZ
- THZ-P: symbol met_1197
- TIGLYL-COA: symbol met_1198
- TMP
- TRANS-2-HEXENAL: symbol met_1200
- TRANS-2-HEXENOL: symbol met_1201
- TRANS-3-METHYL-GLUTACONYL-COA: symbol met_1202
- TREHALOSE
- TREHALOSE-6P: symbol met_1204
- TRIMETHYLSULFONIUM
- TRP
- TRYPTAMINE
- TTP
- TYR
- TYRAMINE
- Thioredoxin
- UBIQUINOL-8: symbol met_1212
- UBIQUINONE-8: symbol met_1213
- UBIQUINONE-9: symbol met_1214
- UDP
- UDP-APIOSE: symbol met_1216
- UDP-D-GALACTURONATE: symbol met_1217
- UDP-D-XYLOSE: symbol met_1218
- UDP-GALACTOSE: symbol met_1219
- UDP-GLUCOSE: symbol met_1220
- UDP-GLUCURONATE: symbol met_1221
- UDP-L-ARABINOSE: symbol met_1222
- UDP-L-RHAMNOSE: symbol met_1223
- UDP-N-ACETYL-D-GLUCOSAMINE: symbol met_1224
- UDP-N-ACETYL-GALACTOSAMINE: symbol met_1225
- UDP-OHMYR-ACETYLGLUCOSAMINE: symbol met_1226
- UDP-OHMYR-GLUCOSAMINE: symbol met_1227
- UDP-SULFOQUINOVOSE: symbol met_1228
- UMP
- URACIL
- URATE
- UREA
- URIDINE
- UROPORPHYRINOGEN-III: symbol met_1234
- UTP
- Ubiquinols
- Ubiquinones
- Unknown-Quinols: symbol met_1238
- Unknown-Quinones: symbol met_1239
- VAL
- WATER: fixed
- XANTHINE
- XANTHOSINE
- XANTHOSINE-5-PHOSPHATE: symbol met_1244
- XYLOSE
- XYLULOSE-5-PHOSPHATE: symbol met_1246
- ZYMOSTEROL
- d-ribulose-1,5-p_{2}: symbol met_1248
- d-sedoheptulose-1,7-p_{2}: symbol met_1249
- delta(3)-isopentenyl-pp: symbol met_1250
- inositol_1,4,5-trisphosphate: symbol met_1251
- l-delta(1)-pyrroline_5-carboxylate: symbol met_1252
- threo-d(s)-iso-citrate: symbol met_1253
- x_ALA: fixed
- x_AMP: fixed
- x_ARG: fixed
- x_ASN: fixed
- x_ASP: fixed
- x_CMP: fixed
- x_CO2: fixed
- x_CYS: fixed
- x_Cellulose: fixed
- x_ConOL: fixed
- x_CoumOL: fixed
- x_DAMP: fixed
- x_DCMP: fixed
- x_DGMP: fixed
- x_GLC: fixed
- x_GLN: fixed
- x_GLT: fixed
- x_GLY: fixed
- x_GMP: fixed
- x_HIS: fixed
- x_ILE: fixed
- x_LEU: fixed
- x_LYS: fixed
- x_MET: fixed
- x_NH3: fixed
- x_NO3: fixed
- x_O2: fixed
- x_ORN: fixed
- x_PHE: fixed
- x_PRO: fixed
- x_Palm: fixed
- x_Pi: fixed
- x_SER: fixed
- x_SO4: fixed
- x_SinapOL: fixed
- x_Starch: fixed
- x_THR: fixed
- x_TMP: fixed
- x_TRP: fixed
- x_TYR: fixed
- x_UMP: fixed
- x_VAL: fixed
- |threo-d(s)-iso-citrate|: symbol met_1296

Reactions
1. 1,4-BETA-D-XYLAN-SYNTHASE-RXN: UDP-D-XYLOSE => UDP + 14-BETA-D-XYLANN
2. 1.1.1.170-RXN-(NAD): BETA-HYDROXY-4BETA-METHYL-5ALPHA-CHOLEST + NAD <=> NADH + CARBON-DIOXIDE + 4-ALPHA-METHYL-5-ALPHA-CHOLEST-7-EN-3-ON
3. 1.1.1.170-RXN-(NADP): NADP + BETA-HYDROXY-4BETA-METHYL-5ALPHA-CHOLEST <=> NADPH + CARBON-DIOXIDE + 4-ALPHA-METHYL-5-ALPHA-CHOLEST-7-EN-3-ON
4. 1.1.1.178-RXN: 2-METHYL-3-HYDROXY-BUTYRYL-COA + NAD => 2-METHYL-ACETO-ACETYL-COA + NADH
5. 1.1.1.255-RXN: MANNITOL + NAD => MANNOSE + NADH
6. 1.1.1.271-RXN: NADP + GUANOSINE_DIPHOSPHATE_FUCOSE => NADPH + GDP-4-DEHYDRO-6-DEOXY-D-MANNOSE
7. 1.1.1.288-RXN: CPD1F-92 + NAD => NADH + CPD-692
8. 1.1.1.34-RXN: CO-A + MEVALONATE + 2 NADP => 2 NADPH + 3-HYDROXY-3-METHYL-GLUTARYL-COA
9. 1.1.1.39-RXN: NAD + MAL => NADH + PYRUVATE + CARBON-DIOXIDE
10. 1.1.1.8-RXN: GLYCEROL-3P + NAD => DIHYDROXY-ACETONE-PHOSPHATE + NADH
11. 1.14.11.18-RXN: 2-KETOGLUTARATE + CPD-206 + OXYGEN-MOLECULE => SUC + 2-HYDROXYPHYTANOYL-COA + CARBON-DIOXIDE
12. 1.14.13.70-RXN: OBTUSIFOLIOL + 3 NADPH + 3 OXYGEN-MOLECULE => FORMATE + ALPHA-METHYL-5-ALPHA-ERGOSTA + 3 NADP
13. 1.14.13.78-RXN: NADPH + OXYGEN-MOLECULE + CPD1F-128 => NADP + ENT-KAUR-16-EN-19-OL
14. 1.14.13.79-RXN: NADPH + OXYGEN-MOLECULE + CPD1F-132 => NADP + CPD1F-136
15. 1.14.13.8-RXN: NADPH + NN-DIMETHYLANILINE + OXYGEN-MOLECULE => NADP + NN-DIMETHYLANILINE-N-OXIDE
16. 1.14.13.93-RXN: NADPH + OXYGEN-MOLECULE + CPD-693 => NADP + CPD-7234
17. 1.2.1.1-RXN: FORMALDEHYDE + GLUTATHIONE + NAD => NADH + CPD-548
18. 1.2.1.13-RXN: NADP + Pi + GAP => NADPH + DPG
19. 1.2.1.25-RXN: 2-KETO-ISOVALERATE + NAD + CO-A => NADH + CARBON-DIOXIDE + ISOBUTYRYL-COA
20. 1.2.1.27-RXN: NAD + CH3-MALONATE-S-ALD + CO-A => PROPIONYL-COA + NADH + CARBON-DIOXIDE
21. 1.2.1.9-RXN: NADP + GAP => NADPH + G3P
22. 1.2.3.14-RXN: CPD-692 + OXYGEN-MOLECULE => HYDROGEN-PEROXIDE + CPD-693
23. 1.3.1.2-RXN: NADP + DI-H-URACIL <=> NADPH + URACIL
24. 1.3.1.70-RXN: NADP + 44-DIMETHYL-824-CHOLESTADIENOL => NADPH + 44-DIMETHYL-CHOLESTA-812-24-TRIENOL
25. 1.3.7.4-RXN: OX-FERREDOXIN + 3Z-PHYTOCHROMOBILIN => BILIVERDINE + Reduced-ferredoxins
26. 1.5.1.15-RXN: METHYLENE-THF + NAD => NADH + 5,10-methenyl-thf
27. 1.5.1.20-RXN-(NAD): 5-METHYL-THF + NAD <=> METHYLENE-THF + NADH
28. 1.5.1.20-RXN-(NADP): NADP + 5-METHYL-THF <=> NADPH + METHYLENE-THF
29. 1.5.1.7-RXN: SACCHAROPINE + NAD => NADH + 2-KETOGLUTARATE + LYS
30. 1.5.1.8-RXN: SACCHAROPINE + NADP => NADPH + 2-KETOGLUTARATE + LYS
31. 1.5.1.9-RXN: SACCHAROPINE + NAD <=> ALLYSINE + NADH + GLT
32. 1.6.5.4-RXN: NADH + 2 CPD-318 => 2 ASCORBATE + NAD
33. 1.8.3.5-RXN: OXYGEN-MOLECULE + S-PRENYL-L-CYSTEINE => CYS + HYDROGEN-PEROXIDE + PRENAL
34. 1.8.4.9-RXN: AMP + SO3 + OXIDIZED-GLUTATHIONE <=> 2 GLUTATHIONE + APS
35. 1.8.5.1-RXN: L-DEHYDRO-ASCORBATE + 2 GLUTATHIONE => OXIDIZED-GLUTATHIONE + ASCORBATE
36. 12-OXOPHYTODIENOATE-REDUCTASE-RXN: NADP + CPD-730 => NADPH + CPD-729
37. 1TRANSKETO-RXN: XYLULOSE-5-PHOSPHATE + RIBOSE-5P <=> D-SEDOHEPTULOSE-7-P + GAP
38. 2-AMINOADIPATE-AMINOTRANSFERASE-RXN: CPD-468 + 2-KETOGLUTARATE <=> 2K-ADIPATE + GLT
39. 2-DEHYDROPANTOATE-REDUCT-RXN: NADP + L-PANTOATE => NADPH + 2-DEHYDROPANTOATE
40. 2-HEXADECENAL-REDUCTASE-RXN: NADP + PALMITALDEHYDE => NADPH + CPD-292
41. 2-ISOPROPYLMALATESYN-RXN: 2-KETO-ISOVALERATE + ACETYL-COA <=> CO-A + 3-CARBOXY-3-HYDROXY-ISOCAPROATE
42. 2-KETO-ADIPATE-DEHYDROG-RXN: NAD + 2K-ADIPATE + CO-A <=> NADH + CARBON-DIOXIDE + GLUTARYL-COA
43. 2-MEBUCOA-FAD-RXN: 2-METHYL-BUTYRYL-COA + FAD => FADH2 + TIGLYL-COA
44. 2-OXOGLUT-DECARBOX-RXN: THIAMINE-PYROPHOSPHATE + 2-KETOGLUTARATE => CARBON-DIOXIDE + SUCCINATE-SEMIALDEHYDE-THIAMINE-PPI
45. 2.1.1.103-RXN: S-ADENOSYLMETHIONINE + PHOSPHORYL-ETHANOLAMINE <=> CPD-406 + ADENOSYL-HOMO-CYS
46. 2.1.1.114-RXN: 3-HEXAPRENYL-45-DIHYDROXYBENZOATE + S-ADENOSYLMETHIONINE => 3-HEXAPRENYL-4-HYDROXY-5-METHOXYBENZOATE + ADENOSYL-HOMO-CYS
47. 2.1.1.140-RXN: S-ADENOSYLMETHIONINE + S-COCLAURINE => S-N-METHYLCOCLAURINE + ADENOSYL-HOMO-CYS
48. 2.1.1.143-RXN: CPD-4101 + S-ADENOSYLMETHIONINE => CPD-4124 + ADENOSYL-HOMO-CYS
49. 2.1.1.19-RXN: THF + TRIMETHYLSULFONIUM => CPD-7670 + 5-METHYL-THF
50. 2.1.1.64-RXN: CPD-7158 + S-ADENOSYLMETHIONINE => UBIQUINONE-9 + ADENOSYL-HOMO-CYS
51. 2.3.1.103-RXN: 2 1-O-SINAPOYL-BETA-D-GLUCOSE => GLC + 12-BIS-O-SINAPOYL-BETA-D-GLUCOSIDE
52. 2.3.1.133-RXN: SHIKIMATE + COUMARYL-COA => CO-A + CPD-412
53. 2.3.1.91-RXN: CHOLINE + 1-O-SINAPOYL-BETA-D-GLUCOSE => GLC + O-SINAPOYLCHOLINE
54. 2.3.1.92-RXN: MAL + 1-O-SINAPOYL-BETA-D-GLUCOSE => GLC + SINAPOYL-S-MALATE
55. 2.4.1.111-RXN: UDP-GLUCOSE + CONIFERYL-ALCOHOL => UDP + CPD-1777
56. 2.4.1.114-RXN: UDP-GLUCOSE + 2-COUMARATE => UDP + CPD-459
57. 2.4.1.117-RXN: UDP-GLUCOSE + DOLICHOLP => UDP + CPD-166
58. 2.4.1.121-RXN: UDP-GLUCOSE + INDOLE_ACETATE_AUXIN => CPD-1102 + UDP
59. 2.4.1.123-RXN: UDP-GALACTOSE + MYO-INOSITOL => UDP + CPD-458
60. 2.4.1.141-RXN: CPD-190 + UDP-N-ACETYL-D-GLUCOSAMINE => UDP + NN-DIACETYLCHITOBIOSYLDIPHOSPHODOLICHO
61. 2.4.1.142-RXN: NN-DIACETYLCHITOBIOSYLDIPHOSPHODOLICHO + GDP-MANNOSE => GDP + ALPHA-D-MANNOSYLCHITOBIO
62. 2.4.1.214-RXN: N4-N-ACETYL-BETA-D-GLUCOSAMINYL-12 + GUANOSINE_DIPHOSPHATE_FUCOSE => GDP + N4-N-ACETYL-BETA-D-GLUCOSAMINYL-F
63. 2.4.1.67-RXN: CPD-1099 + CPD-458 => MYO-INOSITOL + CPD-170
64. 2.4.1.82-RXN: CPD-458 + SUCROSE => CPD-1099 + MYO-INOSITOL
65. 2.4.1.83-RXN: DOLICHOLP + GDP-MANNOSE => GDP + CPD-171
66. 2.4.2.38-RXN: N4-N-ACETYL-BETA-D-GLUCOSAMINYL-12 + UDP-D-XYLOSE => N4-N-ACETYL-BETA-D-GLUCOSAMINYL-X + UDP
67. 2.5.1.19-RXN: PHOSPHO-ENOL-PYRUVATE + SHIKIMATE-5P => 3-ENOLPYRUVYL-SHIKIMATE-5P + Pi
68. 2.5.1.21-RXN: 2 FARNESYL-PP <=> PPI + CPD-465
69. 2.5.1.32-RXN: 2 GERANYLGERANYL-PP => PPI + CPD-464
70. 2.5.1.43-RXN: 3 S-ADENOSYLMETHIONINE => CPD-463 + 3 5-METHYLTHIOADENOSINE
71. 2.6.1.18-RXN: L-ALPHA-ALANINE + MALONATE-S-ALD <=> B-ALANINE + PYRUVATE
72. 2.7.1.133-RXN: INOSITOL-1-3-4-TRIPHOSPHATE + ATP <=> ADP + CPD-505
73. 2.7.1.134-RXN: CPD-178 + ATP => ADP + CPD-1107
74. 2.7.1.139-RXN: INOSITOL-1-3-4-TRIPHOSPHATE + ATP <=> CPD-506 + ADP
75. 2.7.1.140-RXN: CPD-505 + ATP => ADP + CPD-1107
76. 2.7.1.148-RXN: 4-CYTIDINE-5-DIPHOSPHO-2-C + ATP => 2-PHOSPHO-4-CYTIDINE-5-DIPHOSPHO-2-C-MET + ADP
77. 2.7.1.151-RXN: ATP + inositol_1,4,5-trisphosphate => INOSITOL-1456-TETRAKISPHOSPHATE + ADP
78. 2.7.1.90-RXN: FRUCTOSE-6P + PPI => FRUCTOSE-16-DIPHOSPHATE + Pi
79. 2.7.7.1-RXN: ATP + NICOTINAMIDE_NUCLEOTIDE => PPI + NAD
80. 2.7.7.11-RXN: CPD-490 + UTP => PPI + UDP-D-XYLOSE
81. 2.7.7.13-RXN: GTP + MANNOSE-1P <=> PPI + GDP-MANNOSE
82. 2.7.7.14-RXN: CTP + PHOSPHORYL-ETHANOLAMINE => PPI + CDP-ETHANOLAMINE
83. 2.7.7.15-RXN: PHOSPHORYL-CHOLINE + CTP => PPI + CDP-CHOLINE
84. 2.7.7.30-RXN: GTP + CPD-488 => PPI + GUANOSINE_DIPHOSPHATE_FUCOSE
85. 2.7.7.34-RXN: GTP + GLC-1-P => PPI + GDP-D-GLUCOSE
86. 2.7.7.44-RXN: UTP + CPD-510 <=> UDP-GLUCURONATE + PPI
87. 2.7.7.60-RXN: CTP + 2-C-METHYL-D-ERYTHRITOL-4-PHOSPHATE => PPI + 4-CYTIDINE-5-DIPHOSPHO-2-C
88. 2.7.8.15-RXN: UDP-N-ACETYL-D-GLUCOSAMINE + DOLICHOLP => CPD-190 + UMP
89. 2.8.1.6-RXN: 2 S-ADENOSYLMETHIONINE + DETHIOBIOTIN + CPD-249 <=> 2 MET + BIOTIN + 2 CH33ADO
90. 2KETO-3METHYLVALERATE-RXN: NAD + CO-A + 2-KETO-3-METHYL-VALERATE => NADH + CARBON-DIOXIDE + 2-METHYL-BUTYRYL-COA
91. 2KETO-4METHYL-PENTANOATE-DEHYDROG-RXN: NAD + 2K-4CH3-PENTANOATE + CO-A <=> NADH + ISOVALERYL-COA + CARBON-DIOXIDE
92. 2OXOGLUTARATEDEH-RXN: NAD + 2-KETOGLUTARATE + CO-A => NADH + SUC-COA + CARBON-DIOXIDE
93. 2PGADEHYDRAT-RXN: 2-PG <=> PHOSPHO-ENOL-PYRUVATE
94. 2TRANSKETO-RXN: XYLULOSE-5-PHOSPHATE + ERYTHROSE-4P <=> FRUCTOSE-6P + GAP
95. 3'(2'),5'-BISPHOSPHATE-NUCLEOTIDASE-RXN: PAP => AMP + Pi
96. 3-CH3-2-OXOBUTANOATE-OH-CH3-XFER-RXN: METHYLENE-THF + 2-KETO-ISOVALERATE => 2-DEHYDROPANTOATE + THF
97. 3-CYANOALANINE-HYDRATASE-RXN: ASN => CPD-603
98. 3-DEHYDROQUINATE-DEHYDRATASE-RXN: DEHYDROQUINATE <=> 3-DEHYDRO-SHIKIMATE
99. 3-DEHYDROQUINATE-SYNTHASE-RXN: 3-DEOXY-D-ARABINO-HEPTULOSONATE-7-P => DEHYDROQUINATE + Pi
100. 3-DEHYDROSPHINGANINE-REDUCTASE-RXN: DIHYDRO-SPHINGOSINE + NADP => NADPH + DEHYDROSPHINGANINE
101. 3-HYDROXYBUTYRATE-DEHYDROGENASE-RXN: CPD-335 + NAD => NADH + 3-KETOBUTYRATE
102. 3-HYDROXYBUTYRYL-COA-DEHYDROGENASE-RXN: NADP + S-3-HYDROXYBUTANOYL-COA => NADPH + 3-ACETOACETYL-COA
103. 3-HYDROXYISOBUTYRATE-DEHYDROGENASE-RXN: 3-HYDROXY-ISOBUTYRATE + NAD => NADH + CH3-MALONATE-S-ALD
104. 3-HYDROXYISOBUTYRYL-COA-HYDROLASE-RXN: 3-HYDROXY-ISOBUTYRYL-COA => CO-A + 3-HYDROXY-ISOBUTYRATE
105. 3-HYDROXYPROPIONATE-DEHYDROGENASE-RXN: 3-HYDROXY-PROPIONATE + NAD <=> NADH + MALONATE-S-ALD
106. 3-ISOPROPYLMALDEHYDROG-RXN: 2-D-THREO-HYDROXY-3-CARBOXY-ISOCAPROATE + NAD <=> NADH + CPD-7100
107. 3-ISOPROPYLMALISOM-RXN: 3-CARBOXY-3-HYDROXY-ISOCAPROATE <=> 2-D-THREO-HYDROXY-3-CARBOXY-ISOCAPROATE
108. 3.1.3.46-RXN: CPD-535 => FRUCTOSE-6P + Pi
109. 3.1.3.56-RXN: inositol_1,4,5-trisphosphate => Pi + INOSITOL-1,4-BISPHOSPHATE
110. 3.2.1.26-RXN: SUCROSE-6P => GLC-6-P + FRU
111. 3.2.1.68-RXN: WATER + 2 1-6-alpha-D-glucan => MALTOSE
112. 3.5.2.17-RXN: 5-HYDROXYISOURATE <=> CPD-5821
113. 3.5.5.4-RXN: CPD-603 => L-ASPARTATE + AMMONIA
114. 3.6.1.17-RXN: CPD-609 => GTP + GMP
115. 3PGAREARR-RXN: G3P <=> 2-PG
116. 4-COUMARATE--COA-LIGASE-RXN: COUMARATE + ATP + CO-A => PPI + COUMARYL-COA + AMP
117. 4-HYDROXYPHENYLPYRUVATE-DIOXYGENASE-RXN: OXYGEN-MOLECULE + P-HYDROXY-PHENYLPYRUVATE <=> HOMOGENTISATE + CARBON-DIOXIDE
118. 4.1.1.38-RXN: PPI + OXALACETIC_ACID => Pi + PHOSPHO-ENOL-PYRUVATE + CARBON-DIOXIDE
119. 4.1.1.74-RXN: INDOLE_PYRUVATE => INDOLE_ACETALDEHYDE + CARBON-DIOXIDE
120. 4.1.99.4-RXN: CPD-68 => 2-OXOBUTANOATE + AMMONIA
121. 4.2.3.16-RXN: GERANYL-PP => PPI + CPD-4886
122. 4.2.3.19-RXN: ENT-COPALYL-DIPHOSPHATE => PPI + CPD1F-128
123. 4.4.1.14-RXN: S-ADENOSYLMETHIONINE => CPD-68 + 5-METHYLTHIOADENOSINE
124. 5-FORMYL-THF-CYCLO-LIGASE-RXN: 5-FORMYL-THF + ATP => Pi + ADP + 5,10-methenyl-thf
125. 5-METHYLTHIORIBOSE-KINASE-RXN: CPD-560 + ATP => CPD-444 + ADP
126. 5-OXOPROLINASE-(ATP-HYDROLYSING)-RXN: ATP + 5-OXOPROLINE => Pi + GLT + ADP
127. 5.3.1.23-RXN: CPD-444 <=> CPD-1063
128. 5.4.2.10-RXN: GLUCOSAMINE-1P <=> D-GLUCOSAMINE-6-P
129. 5.4.4.2-RXN: CHORISMATE <=> ISOCHORISMATE
130. 5.5.1.13-RXN: GERANYLGERANYL-PP <=> ENT-COPALYL-DIPHOSPHATE
131. 6-PHYT-RXN: MI-HEXAKISPHOSPHATE => MI-PENTAKISPHOSPHATE + Pi
132. 6.3.4.16-RXN: CARBON-DIOXIDE + 2 ATP + AMMONIA => 2 ADP + CARBAMOYL-P + Pi
133. 6PFRUCTPHOS-RXN: FRUCTOSE-6P + ATP => FRUCTOSE-16-DIPHOSPHATE + ADP
134. 6PGLUCONDEHYDROG-RXN-(NAD): CPD-2961 + NAD <=> RIBULOSE-5P + NADH + CARBON-DIOXIDE
135. 6PGLUCONDEHYDROG-RXN-(NADP): NADP + CPD-2961 <=> NADPH + RIBULOSE-5P + CARBON-DIOXIDE
136. 6PGLUCONOLACT-RXN: D-6-P-GLUCONO-DELTA-LACTONE <=> CPD-2961
137. 7KAPSYN-RXN: CPD-558 + L-ALPHA-ALANINE => CO-A + 8-AMINO-7-OXONONANOATE + CARBON-DIOXIDE
138. ACETALD-DEHYDROG-RXN: CO-A + NAD + ACETALD => NADH + ACETYL-COA
139. ACETATE--COA-LIGASE-RXN: ATP + CO-A + ACET => PPI + ACETYL-COA + AMP
140. ACETOLACTREDUCTOISOM-RXN: NADPH + 2-ACETO-LACTATE => DIOH-ISOVALERATE + NADP
141. ACETOLACTSYN-RXN: 2 PYRUVATE => CARBON-DIOXIDE + 2-ACETO-LACTATE
142. ACETOOHBUTREDUCTOISOM-RXN: NADPH + 2-ACETO-2-HYDROXY-BUTYRATE => NADP + 1-KETO-2-METHYLVALERATE
143. ACETOOHBUTSYN-RXN: 2-OXOBUTANOATE + PYRUVATE => 2-ACETO-2-HYDROXY-BUTYRATE + CARBON-DIOXIDE
144. ACETYL-COA-ACETYLTRANSFER-RXN: 2 ACETYL-COA => CO-A + ACETOACETYL-COA
145. ACETYL-COA-CARBOXYLTRANSFER-RXN: ATP + HCO3 + ACETYL-COA => MALONYL-COA + ADP + Pi
146. ACETYLGLUTKIN-RXN: ATP + ACETYL-GLU <=> N-ACETYL-GLUTAMYL-P + ADP
147. ACETYLORNDEACET-RXN: N-ALPHA-ACETYLORNITHINE => L-ORNITHINE + ACET
148. ACETYLORNTRANSAM-RXN: 2-KETOGLUTARATE + N-ALPHA-ACETYLORNITHINE <=> CPD-469 + GLT
149. ACSERLY-RXN: HS + ACETYLSERINE => CYS + ACET
150. ADCLY-RXN: 4-AMINO-4-DEOXYCHORISMATE => P-AMINO-BENZOATE + PYRUVATE
151. ADDALT-RXN: DEOXYADENOSINE => DEOXYINOSINE + AMMONIA
152. ADENODEAMIN-RXN: ADENOSINE => INOSINE + AMMONIA
153. ADENOSINE-KINASE-RXN: ATP + ADENOSINE => AMP + ADP
154. ADENOSINE-NUCLEOSIDASE-RXN: ADENOSINE => ADENINE + RIBOSE
155. ADENOSYLHOMOCYSTEINASE-RXN: ADENOSYL-HOMO-CYS => HOMO-CYS + ADENOSINE
156. ADENPRIBOSYLTRAN-RXN: AMP + PPI => PRPP + ADENINE
157. ADENYL-KIN-RXN: AMP + ATP <=> 2 ADP
158. ADENYLATECYC-RXN: ATP => PPI + CAMP
159. ADENYLOSUCCINATE-SYNTHASE-RXN: L-ASPARTATE + GTP + IMP => GDP + Pi + ADENYLOSUCC
160. ADENYLYLSULFKIN-RXN: APS + ATP => PAPS + ADP
161. AGMATIN-RXN: AGMATHINE <=> PUTRESCINE + UREA
162. AGMATINE-DEIMINASE-RXN: AGMATHINE <=> CPD-597 + AMMONIA
163. AICARSYN-RXN: P-RIBOSYL-4-SUCCCARB-AMINOIMIDAZOLE <=> FUM + AICAR
164. AICARTRANSFORM-RXN: AICAR + 10-FORMYL-THF => THF + PHOSPHORIBOSYL-FORMAMIDO-CARBOXAMIDE
165. AIRCARBOXY-RXN: PHOSPHORIBOSYL-CARBOXY-AMINOIMIDAZOLE <=> 5-PHOSPHORIBOSYL-5-AMINOIMIDAZOLE + CARBON-DIOXIDE
166. AIRS-RXN: ATP + 5-PHOSPHORIBOSYL-N-FORMYLGLYCINEAMIDINE <=> 5-PHOSPHORIBOSYL-5-AMINOIMIDAZOLE + Pi + ADP
167. AKGEquiv: AlphaKG <=> 2-KETOGLUTARATE
168. ALANINE--GLYOXYLATE-AMINOTRANSFERASE-RXN: L-ALPHA-ALANINE + GLYOX <=> GLY + PYRUVATE
169. ALANINE-AMINOTRANSFERASE-RXN: L-ALPHA-ALANINE + 2-KETOGLUTARATE <=> PYRUVATE + GLT
170. ALCOHOL-DEHYDROG-RXN: NADH + ACETALD => ETOH + NAD
171. ALDOSE-1-EPIMERASE-RXN: ALPHA-GLUCOSE <=> GLC
172. ALDOSE1EPIM-RXN: GALACTOSE <=> ALPHA-D-GALACTOSE
173. ALLANTOATE-DEIMINASE-RXN: ALLANTOATE => AMMONIA + CARBON-DIOXIDE + CPD-598
174. ALLANTOICASE-RXN: ALLANTOATE <=> CPD-1091 + UREA
175. ALLANTOINASE-RXN: ALLANTOIN <=> ALLANTOATE
176. ALLENE-OXIDE-CYCLASE-RXN: CPD-728 => CPD-729
177. ALLYSINE-DEHYDROG-RXN: ALLYSINE + NAD <=> NADH + CPD-468
178. ALPHAGALACTOSID-RXN: MELIBIOSE => GALACTOSE + GLC
179. AMP-DEAMINASE-RXN: AMP => AMMONIA + IMP
180. AMP-DEPHOSPHORYLATION-RXN: AMP => Pi + ADENOSINE
181. AMPSYN-RXN: ADENYLOSUCC => AMP + FUM
182. AMP_tx: x_AMP <=> AMP
183. AMYLOMALT-RXN: MALTOTRIOSE + MALTOSE => GLC + MALTOTETRAOSE
184. ANTHRANSYN-RXN: CHORISMATE + GLN <=> PYRUVATE + GLT + ANTHRANILATE
185. APIGNAR-RXN: APIGENIN <=> NARINGENIN-CMPD
186. APYRASE-RXN: ATP => AMP + 2 Pi
187. ARGDECARBOX-RXN: ARG => AGMATHINE + CARBON-DIOXIDE
188. ARGINASE-RXN: ARG => UREA + L-ORNITHINE
189. ARGININE-2-MONOOXYGENASE-RXN: OXYGEN-MOLECULE + ARG => 4-GUANIDO-BUTYRAMIDE + CARBON-DIOXIDE
190. ARGININE-DEIMINASE-RXN: ARG => AMMONIA + L-CITRULLINE
191. ARGSUCCINLYA-RXN: L-ARGININO-SUCCINATE => FUM + ARG
192. ARGSUCCINSYN-RXN: L-ASPARTATE + L-CITRULLINE + ATP => PPI + L-ARGININO-SUCCINATE + AMP
193. ARG_tx: x_ARG <=> ARG
194. AROMATIC-L-AMINO-ACID-DECARBOXYLASE-RXN: TRP => CARBON-DIOXIDE + TRYPTAMINE
195. ASNSYNA-RXN: L-ASPARTATE + AMMONIA + ATP => PPI + AMP + ASN
196. ASNSYNB-RXN: L-ASPARTATE + GLN + ATP => PPI + AMP + GLT + ASN
197. ASN_tx: x_ASN <=> ASN
198. ASPAMINOTRANS-RXN: L-ASPARTATE + 2-KETOGLUTARATE <=> OXALACETIC_ACID + GLT
199. ASPARAGHYD-RXN: ASN => L-ASPARTATE + AMMONIA
200. ASPARTATE-SEMIALDEHYDE-DEHYDROGENASE-RXN: NADP + Pi + L-ASPARTATE-SEMIALDEHYDE <=> NADPH + L-BETA-ASPARTYL-P
201. ASPARTATEKIN-RXN: L-ASPARTATE + ATP => L-BETA-ASPARTYL-P + ADP
202. ASPCARBTRANS-RXN: L-ASPARTATE + CARBAMOYL-P => CARBAMYUL-L-ASPARTATE + Pi
203. ATP-CITRATE-(PRO-S-)-LYASE-RXN: ADP + OXALACETIC_ACID + ACETYL-COA + Pi => ATP + CIT + CO-A
204. ATPPHOSPHORIBOSYLTRANS-RXN: PHOSPHORIBOSYL-ATP + PPI <=> ATP + PRPP
205. ATPase: ATP => Pi + ADP
206. AconDHatase: Citrate <=> CisAconitate
207. AconHydr: CisAconitate <=> IsoCitrate
208. AlphaKGDH: NAD_mit + CoA + AlphaKG <=> SucCoA + NADH_mit + CARBON-DIOXIDE + Proton_mit
209. BENZOATE--COA-LIGASE-RXN: ATP + BENZOATE + CO-A => PPI + BENZOYLCOA + AMP
210. BENZYL-ALC-DEHYDROGENASE-RXN: BENZYL-ALCOHOL + NAD => NADH + BENZALDEHYDE
211. BENZYL-ALCOHOL-DEHYDROGENASE-RXN: 3-OH-BENZYL-ALCOHOL + NAD => 3-OH-BENZALDEHYDE + NADH
212. BETA-UREIDOPROPIONASE-RXN: 3-UREIDO-PROPIONATE <=> B-ALANINE + AMMONIA + CARBON-DIOXIDE
213. BETAGALACTOSID-RXN: LACTOSE => GALACTOSE + GLC
214. BHBDCLOS-RXN: ACETOACETYL-COA + NADH <=> CPD-650 + NAD
215. BIS(5'-ADENOSYL)-TRIPHOSPHATASE-RXN: ADENOSINE5TRIPHOSPHO5ADENOSINE => AMP + ADP
216. BRANCHED-CHAINAMINOTRANSFERILEU-RXN: ILE + 2-KETOGLUTARATE <=> GLT + 2-KETO-3-METHYL-VALERATE
217. BRANCHED-CHAINAMINOTRANSFERLEU-RXN: LEU + 2-KETOGLUTARATE <=> 2K-4CH3-PENTANOATE + GLT
218. BRANCHED-CHAINAMINOTRANSFERVAL-RXN: VAL + 2-KETOGLUTARATE <=> 2-KETO-ISOVALERATE + GLT
219. CAFFEATE-O-METHYLTRANSFERASE-RXN: CPD-676 + S-ADENOSYLMETHIONINE <=> FERULIC-ACID + ADENOSYL-HOMO-CYS
220. CAFFEOYL-COA-O-METHYLTRANSFERASE-RXN: CAFFEOYL-COA + S-ADENOSYLMETHIONINE <=> FERULOYL-COA + ADENOSYL-HOMO-CYS
221. CARBAMATE-KINASE-RXN: ATP + AMMONIA + CARBON-DIOXIDE => CARBAMOYL-P + ADP
222. CARBODEHYDRAT-RXN: H2CO3 <=> CARBON-DIOXIDE
223. CARBOXYCYCLOHEXADIENYL-DEHYDRATASE-RXN: CPD-659 => PHE + CARBON-DIOXIDE